Organism: Escherichia coli
Category: Metabolite Pathway / Metabolic

## Description
This pathway is a compilation of Escherichia coli tRNA charging reactions involving biosynthesized amino acids. The aminoacyl-tRNA synthetase is an enzyme that attaches the appropriate amino acid onto its tRNA by catalyzing the esterification of a specific cognate amino acid or its precursor to one of all its compatible cognate tRNAs to form an aminoacyl-tRNA, which plays an important role in RNA translation. 20 different Aminoacyl-tRNA synthetases can make 20 different types of aa-tRNA for each amino acid according to the genetic code. This process is called "charging" or "loading" the tRNA with amino acid. Ribosome can transfer the amino acid from tRNA to a growing peptide after the tRNA is charged.

## Reactions and transport
1. tRNA(Thr) + Hydrogen Ion + L-Threonine + Adenosine triphosphate => L-Threonyl-tRNA(Thr) + Adenosine monophosphate + Pyrophosphate; catalysed by Threonine/serine transporter tdcC (tdcC)
2. tRNA(gly) + Glycine + Hydrogen Ion + Adenosine triphosphate => Adenosine monophosphate + Glycyl-tRNA(Gly) + Pyrophosphate; catalysed by glycyl-tRNA synthetase (glyQ, glyS); EC 6.1.1.14
3. tRNA(Ser) + Hydrogen Ion + L-Serine + Adenosine triphosphate => Adenosine monophosphate + L-Seryl-tRNA(Ser) + Pyrophosphate; catalysed by seryl-tRNA synthetase (serS); EC 6.1.1.11
4. L-Glutamic acid + Hydrogen Ion + tRNA(Glu) + Adenosine triphosphate => Adenosine monophosphate + Pyrophosphate + L-Glutamyl-tRNA(Glu); catalysed by Glutamyl-tRNA synthetase (gltX); EC 6.1.1.17
5. Hydrogen Ion + tRNA(Ala) + L-Alanine + Adenosine triphosphate => L-Alanyl-tRNA(Ala) + Adenosine monophosphate + Pyrophosphate; catalysed by alanyl-tRNA synthetase (alaS); EC 6.1.1.7
6. L-Arginine + tRNA(Arg) + Hydrogen Ion + Adenosine triphosphate => Adenosine monophosphate + L-Arginyl-tRNA(Arg) + Pyrophosphate; catalysed by Arginyl-tRNA synthetase (argS); EC 6.1.1.19
7. Hydrogen Ion + tRNA(Cys) + L-Cysteine + Adenosine triphosphate => Adenosine monophosphate + L-Cysteinyl-tRNA(Cys) + Pyrophosphate; catalysed by Cysteinyl-tRNA synthetase (cysS); EC 6.1.1.16
8. Hydrogen Ion + tRNA(Met) + L-Methionine + Adenosine triphosphate => Adenosine monophosphate + L-Methionyl-tRNA(Met) + Pyrophosphate; catalysed by methionyl-tRNA synthetase (metG); EC 6.1.1.10
9. tRNA(Pro) + Hydrogen Ion + L-Proline + Adenosine triphosphate => L-Prolyl-tRNA(Pro) + Adenosine monophosphate + Pyrophosphate; catalysed by prolyl-tRNA synthetase (proS); EC 6.1.1.15
10. tRNA(Lys) + Hydrogen Ion + L-Lysine + Adenosine triphosphate => L-Lysyl-tRNA(Lys) + Adenosine monophosphate + Pyrophosphate; catalysed by lysine tRNA synthetase (lysU); EC 6.1.1.6
11. tRNA(Asn) + L-Asparagine + Hydrogen Ion + Adenosine triphosphate => Adenosine monophosphate + Pyrophosphate + L-Asparaginyl-tRNA(Asn); catalysed by Asparaginyl-tRNA synthetase (asnS); EC 6.1.1.22
12. tRNA(His) + Hydrogen Ion + L-Histidine + Adenosine triphosphate => Adenosine monophosphate + L-Histidyl-tRNA(His) + Pyrophosphate; catalysed by histidyl-tRNA synthetase (hisS); EC 6.1.1.21
13. tRNA(Trp) + Hydrogen Ion + L-Tryptophan + Adenosine triphosphate => L-Tryptophyl-tRNA(Trp) + Adenosine monophosphate + Pyrophosphate; catalysed by Tryptophanyl-tRNA synthetase (trpS); EC 6.1.1.2
14. Hydrogen Ion + L-Phenylalanine + tRNA(Phe) + Adenosine triphosphate => L-Phenylalanyl-tRNA(Phe) + Adenosine monophosphate + Pyrophosphate; catalysed by phenylalanyl-tRNA synthetase (pheS, pheT); EC 6.1.1.20
15. L-Aspartic acid + Hydrogen Ion + tRNA(Asp) + Adenosine triphosphate => Adenosine monophosphate + Pyrophosphate + L-Aspartyl-tRNA(Asp); catalysed by Aspartyl-tRNA synthetase (aspS); EC 6.1.1.12
16. tRNA(Tyr) + Hydrogen Ion + L-Tyrosine + Adenosine triphosphate => L-Tyrosyl-tRNA(Tyr) + Adenosine monophosphate + Pyrophosphate; catalysed by Tyrosyl-tRNA synthetase (tyrS); EC 6.1.1.1
17. L-Isoleucine + Hydrogen Ion + tRNA(Ile) + Adenosine triphosphate => L-Isoleucyl-tRNA(Ile) + Adenosine monophosphate + Pyrophosphate; catalysed by Isoleucyl-tRNA synthetase (ileS); EC 6.1.1.5
18. tRNA(Gln) + Hydrogen Ion + L-Glutamine + Adenosine triphosphate => Adenosine diphosphate + L-Glutaminyl-tRNA(Gln) + Pyrophosphate; catalysed by Glutaminyl-tRNA synthetase (glnS); EC 6.1.1.18
19. L-Leucine + Hydrogen Ion + tRNA(Leu) + Adenosine triphosphate => L-Leucyl-tRNA(Leu) + Adenosine monophosphate + Pyrophosphate; catalysed by Leucyl-tRNA synthetase (leuS); EC 6.1.1.4
20. L-Valine + Hydrogen Ion + tRNA(Val) + Adenosine triphosphate => Adenosine monophosphate + L-Valyl-tRNA(Val) + Pyrophosphate; catalysed by Valyl-tRNA synthetase (valS); EC 6.1.1.9

## Linked pathways
Serine Biosynthesis and Metabolism (SMP0000829) via L-Serine; Glycine Biosynthesis (SMP0000828) via Glycine; Phenylalanine Biosynthesis (SMP0000827) via L-Phenylalanine; Tyrosine Biosynthesis (SMP0000826) via L-Tyrosine; Methionine Biosynthesis (SMP0000834) via L-Methionine; Asparagine Biosynthesis (SMP0000833) via L-Asparagine; Valine Biosynthesis (SMP0000832) via L-Valine; Leucine Biosynthesis (SMP0000831) via L-Leucine; Histidine Biosynthesis (SMP0000830) via L-Histidine; Isoleucine Biosynthesis (SMP0000838) via L-Isoleucine; Threonine Biosynthesis (SMP0000837) via L-Threonine; Tryptophan Metabolism (SMP0000835) via L-Tryptophan; Aspartate Metabolism (SMP0000809) via L-Aspartic acid; Arginine Metabolism (SMP0000812) via L-Arginine; L-Glutamate Metabolism (SMP0000811) via L-Glutamine, L-Glutamic acid; L-Alanine Metabolism (SMP0000810) via L-Alanine; Proline Metabolism (SMP0000815) via L-Proline; Cysteine Biosynthesis (SMP0000821) via L-Cysteine; Lysine Biosynthesis (SMP0000794) via L-Lysine

## Proteins
Prolyl-tRNA synthetase (proS, P16659); Tyrosyl-tRNA synthetase (tyrS, P0AGJ9); Asparaginyl-tRNA synthetase (asnS, P0A8M0); Seryl-tRNA synthetase (serS, P0A8L1); Lysyl-tRNA synthetase, heat inducible (lysU, P0A8N5); Phenylalanyl-tRNA synthetase beta chain (pheT, P07395); Valyl-tRNA synthetase (valS, P07118); Leucyl-tRNA synthetase (leuS, P07813); Phenylalanyl-tRNA synthetase alpha chain (pheS, P08312); Glycyl-tRNA synthetase beta subunit (glyS, P00961); Glutaminyl-tRNA synthetase (glnS, P00962); Methionyl-tRNA synthetase (metG, P00959); Glycyl-tRNA synthetase alpha subunit (glyQ, P00960); Isoleucyl-tRNA synthetase (ileS, P00956); Alanyl-tRNA synthetase (alaS, P00957); Tryptophanyl-tRNA synthetase (trpS, P00954); Glutamyl-tRNA synthetase (gltX, P04805); Threonine/serine transporter tdcC (tdcC, B1XGT1); Aspartyl-tRNA synthetase (aspS, P21889); Cysteinyl-tRNA synthetase (cysS, P21888); Histidyl-tRNA synthetase (hisS, P60906); Arginyl-tRNA synthetase (argS, P11875)

## Metabolites
Adenosine diphosphate; Adenosine monophosphate; Adenosine triphosphate; Glycine; Hydrogen Ion; L-Alanine; L-Arginine; L-Asparagine; L-Aspartic acid; L-Cysteine; L-Glutamic acid; L-Glutamine; L-Histidine; L-Isoleucine; L-Leucine; L-Lysine; L-Methionine; L-Phenylalanine; L-Proline; L-Serine; L-Threonine; L-Tryptophan; L-Tyrosine; L-Valine; Pyrophosphate

## References
PMID 19894713, PMID 24936059, PMID 12130657, PMID 16054140, PMID 16427818, PMID 17889423, PMID 8797857, PMID 10572925, PMID 342244, PMID 22831759, PMID 10587461, PMID 3881255, PMID 776674, PMID 2693216, PMID 2009959, PMID 1425658, PMID 4551738, PMID 4576394, PMID 11237602, PMID 11686711, PMID 2668891, PMID 9097040, PMID 9278503, PMID 1864365, PMID 2014166

Pathway: tRNA Charging 2 (SMP0000824, PW000803)